EC 6.3.3.6: carbapenam-3-carboxylate synthase

Other names: carbapenam-3-carboxylate ligase
Class: Ligases (EC 6.-.-.-) > Forming carbon-nitrogen bonds (EC 6.3.-.-) > Cyclo-ligases (EC 6.3.3.-)
Reaction catalysed:
- (2S,5S)-5-carboxymethylproline + ATP = (3S,5S)-carbapenam-3-caboxylate + AMP + diphosphate + H(+)
Rhea reactions: (2S,5S)-5-carboxymethylproline + ATP = (3S,5S)-carbapenam-3-caboxylate + AMP + diphosphate + H(+) (RHEA:36703)
Comments:
- The enzyme is involved in the biosynthesis of the carbapenem beta-lactam antibiotic (5R)-carbapen-2-em-3-carboxylate in the bacterium Pectobacterium carotovorum.
- Formerly EC 6.3.1.16.
Pathways recorded on its proteins:
- Antibiotic biosynthesis; carbapenem biosynthesis (1)

Swiss-Prot proteins (1 in 1 organisms):
- Pectobacterium carotovorum subsp. carotovorum (Erwinia carotovora subsp. carotovora): carA (Q9XB61)
